Type: synthetic organic

Targets:
- Nav1.6 [SCN8A] (channel blocker, family selective; pIC50 7.1; human; PMID 38359277)
- Nav1.6 [Scn8a] (channel blocker, family selective; pIC50 6.9; mouse; PMID 38359277)

Ligand: XPC-7224